Nitrofen degradation pathway (EAWAG Biocatalysis/Biodegradation Database)

Nitrofen is a potent herbicide and has the ability to induce various physiological effects, including master cell activation, organ morphogenesis and severe endocrine disruptor activities. Nitrofen, in its purest form is a colorless and crystalline solid. The technical material is a brown, free flowing solid with a slight aromatic odor. The melting point of the technical material is 64-71C and the density is 1.80g/cm3 at 83C. It is used as a pre or post-emergence contact herbicide. Moderate application rates give selective control in cereals, certain ornamentals, vegetable crops, sugar beet and paddy fields. High application rates will give total vegetation control. Nitrofen requires adequate moisture for full effectiveness.
Sphingomonas wittichii RW1 is a very potent diphenyl ether herbicide metabolizing bacterium with broad substrate specificity (Keum et al., 2008). The interesting aspect of the Nitrofen degradation by this strain is the initial reduction of nitro group followed by N-acetylation. As in other Sphingomonads, dissociation of the diaryl ether bond is also found in strain RW1 during Nitrofen metabolism. Although, ether bond clevage is a common metabolic pathway of diaryl ethers in animal, plant, fungi and bacteria, corresponding enzymes of eukaryotes and prokaryotes are different. Bacterial degradation of diphenyl ethers and related environmental contaminants are usually catalyzed by multi-component dioxygenase system, while eukaryotic biodegradation is catalyzed by monooxygenase or peroxidase
(Hiratsuka et al., 2001) identified the degradation of diphenyl ether herbicides by the lignin-degrading basidomycete Coriolus versicolor. White-rot basidiomycetous fungi are capable of degrading a variety of environmentally persistent aromatic pollutants. The first metabolites of nitrofen degradation by C.versicolor are identified as p-Nitrophenol and 2,4-Dichlorophenol.
Organisms known to start this pathway: Coriolus versicolor; Sphingomonas wittichii RW1.

Reactions in order from the starting compound:
1. Nitrofen ([O-][N+](=O)c1ccc(Oc2ccc(Cl)cc2Cl)cc1) + 3NAD(P)H + 3H+ => Aminonitrofen (Nc1ccc(Oc2ccc(Cl)cc2Cl)cc1) + 3NAD(P)+ + 2H2O; catalysed by nitrofen nitroreductase (EC 1.7.1.-); rule bt0080: Nitroaromatic to Aminoaromatic; reference: Keum YS, Lee YJ, Kim JH. J Agric Food Chem (2008) 56(19): 9146-51.
2. Nitrofen ([O-][N+](=O)c1ccc(Oc2ccc(Cl)cc2Cl)cc1) + NADH + O2 + H+ => p-Nitrophenol (Oc1ccc(cc1)[N+]([O-])=O) + 2,4-Dichlorophenol (Oc1ccc(Cl)cc1Cl) + NAD+; catalysed by nitrofen 1,2-dioxygenase (EC 1.14.12.-); rule bt0374: polynuclear Aromatic system to 1,2-dioxygenation and cleavage at connecting atom; reference: Hiratsuka N, Wariishi H, Tanaka H. Appl Microbiol Biotechnol (2001) 57(4): 563-71.
3. Acetyl-CoA (CC(=O)SCCNC(=O)CCNC(=O)C(O)C(C)(C)COP(O)(=O)OP(O)(=O)OCC1OC(C(O)C1OP(O)(O)=O)n1cnc2c(N)ncnc12) + Aminonitrofen (Nc1ccc(Oc2ccc(Cl)cc2Cl)cc1) => N-acetylaminonitrofen (CC(=O)Nc1ccc(Oc2ccc(Cl)cc2Cl)cc1) + CoASH; catalysed by arylamine N-acetyltransferase (EC 2.3.1.5); reference: Keum YS, Lee YJ, Kim JH. J Agric Food Chem (2008) 56(19): 9146-51.
4. N-acetylaminonitrofen (CC(=O)Nc1ccc(Oc2ccc(Cl)cc2Cl)cc1) + NADH + O2 + H+ => p-Acetamidophenol (CC(=O)Nc1ccc(O)cc1) + 2,4-Dichlorophenol (Oc1ccc(Cl)cc1Cl) + NAD+; catalysed by N-acetylaminonitrofen 1,2-dioxygenase (EC 1.14.12.-); rule bt0374: polynuclear Aromatic system to 1,2-dioxygenation and cleavage at connecting atom; reference: Keum YS, Lee YJ, Kim JH. J Agric Food Chem (2008) 56(19): 9146-51.
5. p-Acetamidophenol (CC(=O)Nc1ccc(O)cc1) + H2O => p-Aminophenol (Nc1ccc(O)cc1) + Acetate (CC([O-])=O); catalysed by p-Acetamidophenol amidohydrolase (EC 3.5.1.-); rule bt0067: secondary Amide to Carboxylate + primary Amine; reference: Hart A, Orr DL. Antonie Van Leeuwenhoek (1975) 41(3): 239-47.

Text map:
         Nitrofen                                  Nitrofen
  Sphingomonas wittichii                      Coriolus versicolor
            RW1                                        |
             |                                         | nitrofen
             |                                         | 1,2-dioxygenase
             | nitrofen                                |
             | nitroreductase                          +---------------------------+
             |                                         |                           |
             v                                         |                           |
       Aminonitrofen                                   v                           v
             |                                   p-Nitrophenol             2,4-Dichlorophenol
             |                                         |                           |
             | aminonitrofen                           |                           |
             | N-acetyltransferase                     |                           |
             |                                         |                           |
             v                                         v                           v
   N-acetylaminonitrofen                            to the                      to the
             |                                Nitrophenol Family       2,4-Dichlorophenoxyacetate
             | N-acetylaminonitrofen                Pathway                     Pathway
             | 1,2-dioxygenase
             |
             +----------------------------+
             |                            |
             |                            |
             |                            |
             v                            v
     2,4-Dichlorophenol           p-Acetamidophenol
             |                            |
             |                            |
             |                            | p-Acetamidophenol
             |                            | amidohydrolase
             |                            +------------------------+
             |                            |                        |
             |                            |                        |
             v                            v                        v
          to the                    p-Aminophenol               Acetate
 2,4-Dichlorophenoxyacetate               |                        |
          Pathway                         |                        |
                                          |                        |
                                          v                        v
                                       to the                 Intermediary
                                      Parathion                Metabolism
                                       Pathway                   (KEGG)